MNXR100179: Glcglyc exchange

Reaction: 2-O-(beta-D-glucosyl)-sn-glycerol [side 1] = 2-O-(beta-D-glucosyl)-sn-glycerol [side 2]
Mass and charge balanced. Transport between compartments.

The same reaction in each source database:
- BiGG EX_glcglyc_e (Glcglyc exchange): 2-(beta-D-Glucosyl)-sn-glycerol [model boundary] = 2-(beta-D-Glucosyl)-sn-glycerol [extracellular]
- BiGG GLCGLYCtex (Glucosylglycerol transport via diffusion (extracellular to periplasm)): 2-(beta-D-Glucosyl)-sn-glycerol [periplasm] = 2-(beta-D-Glucosyl)-sn-glycerol [extracellular]
